prostaglandin E2(out) + 2-oxoglutarate(in) = prostaglandin E2(in) + 2-oxoglutarate(out)
Rhea reaction RHEA:72499

Left side:
- prostaglandin E2 [prostaglandin E2(1−)] (outside): CHEBI:606564; formula C20H31O5, charge -1; SMILES CCCCC[C@H](O)/C=C/[C@H]1[C@H](O)CC(=O)[C@@H]1C/C=C\CCCC(=O)[O-]
- 2-oxoglutarate [2-oxoglutarate(2−)] (inside): CHEBI:16810; formula C5H4O5, charge -2; SMILES O=C([O-])CCC(=O)C(=O)[O-]
Right side:
- prostaglandin E2 [prostaglandin E2(1−)] (inside): CHEBI:606564; formula C20H31O5, charge -1; SMILES CCCCC[C@H](O)/C=C/[C@H]1[C@H](O)CC(=O)[C@@H]1C/C=C\CCCC(=O)[O-]
- 2-oxoglutarate [2-oxoglutarate(2−)] (outside): CHEBI:16810; formula C5H4O5, charge -2; SMILES O=C([O-])CCC(=O)C(=O)[O-]
Reaction SMILES (left to right): CCCCC[C@H](O)/C=C/[C@H]1[C@H](O)CC(=O)[C@@H]1C/C=C\CCCC(=O)[O-].O=C([O-])CCC(=O)C(=O)[O-]>>CCCCC[C@H](O)/C=C/[C@H]1[C@H](O)CC(=O)[C@@H]1C/C=C\CCCC(=O)[O-].O=C([O-])CCC(=O)C(=O)[O-]
Status: approved, transport across a membrane, chemically balanced.

Enzymes curated in Swiss-Prot (7 proteins, 7 organisms):
- Homo sapiens (Human): SLC22A8, Organic anion transporter 3 (Q8TCC7; curator inference; PMID:11907186)
- Macaca fascicularis (Crab-eating macaque) (Cynomolgus monkey): SLC22A8, Organic anion transporter 3 (Q4W8A2; by similarity)
- Mus musculus (Mouse): Slc22a8, Organic anion transporter 3 (O88909; curator inference; PMID:15100168)
- Oryctolagus cuniculus (Rabbit): SLC22A8, Organic anion transporter 3 (Q8HY24; by similarity)
- Pongo abelii (Sumatran orangutan) (Pongo pygmaeus abelii): SLC22A8, Organic anion transporter 3 (Q5R9C4; by similarity)
- Rattus norvegicus (Rat): Slc22a8, Organic anion transporter 3 (Q9R1U7; by similarity)
- Sus scrofa (Pig): SLC22A8, Organic anion transporter 3 (Q70BM6; by similarity)

Literature: PMID:15100168, PMID:17220594
